KCS18, 3-ketoacyl-CoA synthase 18 (Arabidopsis thaliana)

Lipid-related gene in the LIPID MAPS Proteome Database (LMP009699). Gene ID 829603. UniProt Q38860.

Synonyms: 3-ketoacyl-CoA synthase 18; FAE1; FATTY ACID ELONGATION1; KCS18; T4L20.100; T4L20_100
Alternate names: 3-ketoacyl-CoA synthase 18
EC Number: 2.3.1.119
Summary: Encodes KCS18, a member of the 3-ketoacyl-CoA synthase family involved in the biosynthesis of VLCFA (very long chain fatty acids).
Catalytic Activity: A very-long-chain acyl-CoA + malonyl-CoA = CoA + a very-long-chain 3-oxoacyl-CoA + CO(2).
Catalytic Activity: Stearoyl-CoA + malonyl-CoA + 2 NAD(P)H = icosanoyl-CoA + CO(2) + CoA + 2 NAD(P)(+) + H(2)O.
Enzyme Regulation: Inhibited by K3 herbicides such as allidochlor, cafenstrole and flufenacet. {ECO:0000269 PubMed:15277688}.
Function: Contributes to fatty acids elongation and stockage in developing seeds. Active on both saturated and mono-unsaturated acyl-CoAs of 16 and 18 carbons. Required for the elongation of C18 to C20 and of C20 to C22 fatty acids. Mediates also the synthesis of VLCFAs from 20 to 26 carbons in length (e.g. C20:1, C20, C22:1, C22, C24:1, C24, C26). {ECO:0000269 PubMed:15277688, ECO:0000269 PubMed:16765910, ECO:0000269 PubMed:7734965, ECO:0000269 PubMed:9263455, ECO:0000269 Ref.4, ECO:0000269 Ref.5}.
Induction: Repressed by herbicides such as flufenacet and benfuresate. {ECO:0000269 PubMed:12916765}.
Pathway: Lipid metabolism; fatty acid biosynthesis.
Similarity: Belongs to the chalcone/stilbene synthases family. {ECO:0000305}.
Similarity: Contains 1 FAE (fatty acid elongase) domain. {ECO:0000305}.
Subcellular Location: Membrane {ECO:0000305}; Multi-pass membrane protein {ECO:0000305}.
Tissue Specificity: Expressed specifically in seeds, especially in embryos. {ECO:0000269 PubMed:11575726, ECO:0000269 PubMed:7734965}.
KEGG pathways: Biosynthesis of secondary metabolites; Fatty acid elongation
BioCyc pathways: very long chain fatty acid biosynthesis II
GO function: fatty acid elongase activity (IDA); icosanoyl-CoA synthase activity (IEA)
GO process: fatty acid biosynthetic process (IEA)
GO component: integral component of membrane (IEA)
Domains: 3-Oxoacyl-[acyl-carrier-protein (ACP)] synthase III C-terminal; FAE1/Type III polyketide synthase-like protein; Thiolase-like; Thiolase-like, subgroup; Very-long-chain 3-ketoacyl-CoA synthase